alpha-ketoisocaproic acid
Mesocricetus auratus, Comparative Toxicogenomics Database, MeSH C013082

Interactions in context:
- alpha-ketoisocaproic acid promotes the reaction [Glucose results in increased secretion of INS protein] (PMID 22664483)
